MNXR164706: reaction in the MetaNetX namespace

Reaction: a holo acp domain within a [polyketide synthase] (MNXM3339) + prochaxamycin (MNXM819276) = an undecaketide-[chaxamycin-PKS] (MNXM744065)
Mass and charge balanced.
Compounds:
- a holo acp domain within a [polyketide synthase] (MNXM3339; metacycM:Polyketide-ACP-Proteins), C14H25N3O8PS*2, charge -1, SMILES [*]N[C@@H](COP(=O)([O-])OCC(C)(C)[C@@H](O)C(=O)NCCC(=O)NCCS)C([*])=O
- prochaxamycin (MNXM819276; metacycM:CPD-21908), C34H45NO10, charge 0, SMILES C/C1=C\[C@H](C)[C@H](O)[C@@H](C)[C@@H](O)[C@H](C)[C@H](O)[C@H](C)[C@@H](O)[C@@H](C)/C=C/C=C\C(=O)NC2=CC(=O)C3=C(C2=O)C(O)C(C)C(O)=C3C1=O
- an undecaketide-[chaxamycin-PKS] (MNXM744065; metacycM:Undecaketide-Chaxamycin-PKS), C48H70N4O18PS*2, charge -1, SMILES [*]N[C@@H](COP(=O)([O-])OCC(C)(C)[C@@H](O)C(=O)NCCC(=O)NCCSC(=O)/C=C/C=C/[C@H](C)[C@H](O)[C@@H](C)[C@@H](O)[C@@H](C)[C@H](O)[C@H](C)[C@@H](O)C(C)/C=C(\C)C(=O)C1=C(O)C(C)C(O)C2=C1C(=O)C=C(N)C2=O)C([*])=O
EC numbers: 2.3.1.M74

The same reaction in each source database:
- MetaCyc RXN-20286: an undecaketide-[chaxamycin-PKS] => prochaxamycin + a holo acp domain within a [polyketide synthase]
